Cxcl12: innate immunity interactions
Curated in InnateDB. Organism: Mus musculus.

- Ebf1 physically associates with Cxcl12 promoter (physical association; Cxcl12 DNA). chromatin immunoprecipitation assay, fibroblast, bone marrow stromal cell line, PMID 17374609